Cd27 (MGI:MGI:88326)
GO-CAM causal activity model. Organism: Mus musculus.

Annotated activities:
- Cd27 acts causally upstream of or within negative regulation of T cell apoptotic process [physical interaction: PMID 9692890]
Other statements:
- Cd27 (located in external side of plasma membrane) [direct assay: PMID 21737317]